# MX1
Type: protein
Organism: Homo sapiens
Identifier: P20591
Protein name: Interferon-induced GTP-binding protein Mx1

Curated causal relations that act on it:
1. CREB5 (Cyclic AMP-responsive element-binding protein 5) increases the expression of MX1 by transcriptional regulation (indirect).
  Evidence (PMID 21132541; Homo sapiens, prefrontal cortex): Our result verified CREB5 biological regulation module in the upstream of frontal cortex of HIVE-control patients (MAPKAPK3 activation; DGKG, LY96, TNFRSF11B inhibition) and downstream (ATP6V0E1, CFB, DGKG, MX1, TGFBR3 activation; LGALS3BP, RASGRP3, RDX, STAT1 inhibition),